One subsystem of Lesiczka2024 - Genome-scale Metabolic Model Midichloria mitochondrii (BioModels MODEL2404170001), a genome-scale metabolic model of Candidatus Midichloria mitochondrii: 11 reactions and 8 genes.
The model assigns no subsystems; reactions are grouped by the KEGG pathway of their KEGG reaction, so a group may be only a fragment of its pathway.

1. Fumarase, EC 4.2.1.2
   Fumarate + H2O ⇌ L-Malate  (cytosol)
   Genes: Ir9_Mm_00273

2. Malate dehydrogenase, EC 1.1.1.299, 1.1.1.37
   L-Malate + NAD+ ⇌ H+ + NADH + Oxaloacetate  (cytosol)
   Genes: Ir9_Mm_01366

3. Malic enzyme (NADP), EC 1.1.1.40
   L-Malate + NADP+ → CO2 + NADPH + Pyruvate  (cytosol)
   Genes: Ir9_Mm_01204

4. D-lactate dehydrogenase, EC 1.1.1.28
   D-Lactate + NAD+ ⇌ H+ + NADH + Pyruvate  (cytosol)

5. Pyruvate,phosphate dikinase., EC 2.7.9.1
   ATP + Phosphate + Pyruvate → AMP + H+ + Phosphoenolpyruvate + Diphosphate  (cytosol)
   Genes: Ir9_Mm_01138

6. Pyruvate kinase, EC 2.7.1.40
   ADP + H+ + Phosphoenolpyruvate → ATP + Pyruvate  (cytosol)
   Genes: Ir9_Mm_00994

7. Glyoxalase III, EC 4.2.1.130
   H2O + Methylglyoxal → H+ + D-Lactate  (cytosol)

8. Succinyl-CoA:acetate CoA transferase, EC 2.8.3.18
   Acetate + Succinyl-CoA ⇌ Acetyl-CoA + Succinate  (cytosol)

9. Acetyl-CoA C-acetyltransferase, EC 2.3.1.9
   2 Acetyl-CoA ⇌ Acetoacetyl-CoA + CoA  (cytosol)
   Genes: Ir9_Mm_01352 or Ir9_Mm_01353

10. Acetyl-CoA carboxylase, EC 6.4.1.2
   Acetyl-CoA + ATP + Bicarbonate → ADP + H+ + Malonyl CoA + Phosphate  (cytosol)
   Genes: Ir9_Mm_00203

11. 2-isopropylmalate synthase, EC 2.3.3.13
   3-Methyl-2-oxobutanoate + Acetyl-CoA + H2O → 3-Carboxy-3-hydroxy-4-methylpentanoate + CoA + H+  (cytosol)

Genes: Ir9_Mm_01352, Ir9_Mm_01353, Ir9_Mm_00203, Ir9_Mm_00273, Ir9_Mm_01366, Ir9_Mm_01204, Ir9_Mm_01138, Ir9_Mm_00994

Subsystem: Pyruvate metabolism